Caption: Potential pathway through which stress hormones may stimulate the production of reactive nitrogen species (RNS)/reactive oxygen species (ROS). Glucocorticoid (GC) and norepinephrine (NE) induce DNA damage through the production of RNS/ROS. Activation of the glucocorticoid receptor (GR) may facilitate non-genomic effects on inducible nitric oxide synthase (iNOS) through a post-translational modification. Binding of glucocorticoids to the GR promotes translocation to the nucleus to act on GR response elements (GRE), facilitating transactivation or transrepression of genes. Binding also induces conformational changes including dissociation of a multiprotein complex comprising heat shock proteins (HSP) and Src. Src may then mediate phosphorylation of iNOS extending its half-life and promoting the generation of nitric oxide (NO). H 2O 2 hydrogen peroxide, β-AR β-Adrenergic receptor
Paper: Glucocorticoids induce production of reactive oxygen species/reactive nitrogen species and DNA damage through an iNOS mediated pathway in breast cancer. Renée L. Flaherty, et al. Breast Cancer Res. 2017;19:35. PMC5366114, F6
Pathway figure: Potential pathway through which stress hormones may stimulate the production of reactive nitrogen species (RNS)/reactive oxygen species (ROS)
